# Cethromycin
KEGG compound C12020
Also called: ABT-773; A-195773; Abbott-195773

## Properties
  Formula: C42H59N3O10
  Exact mass: 765.4200
  Mol weight: 765.93

## Comment
  Same as: D02391

## Cross-references
  CAS: 205110-48-1
  PubChem: 14177
  NIKKAJI: J1.257.598J
